References for The Plant Plasmodesmata (PPD) Family (TC 1.I.2)

Amari, K., E. Boutant, C. Hofmann, C. Schmitt-Keichinger, L. Fernandez-Calvino, P. Didier, A. Lerich, J. Mutterer, C.L. Thomas, M. Heinlein, Y. Mély, A.J. Maule, and C. Ritzenthaler. (2010). A family of plasmodesmal proteins with receptor-like properties for plant viral movement proteins. PLoS Pathog 6: e1001119.
Benitez-Alfonso, Y., C. Faulkner, C. Ritzenthaler, and A.J. Maule. (2010). Plasmodesmata: gateways to local and systemic virus infection. Mol. Plant Microbe Interact. 23: 1403-1412.
Benitez-Alfonso, Y., D. Jackson, and A. Maule. (2011). Redox regulation of intercellular transport. Protoplasma 248: 131-140.
Diao, M., S. Ren, Q. Wang, L. Qian, J. Shen, Y. Liu, and S. Huang. (2018). formin 2 regulates cell-to-cell trafficking by capping and stabilizing actin filaments at plasmodesmata. Elife 7:.
Faulkner, C. and A. Maule. (2011). Opportunities and successes in the search for plasmodesmal proteins. Protoplasma 248: 27-38.
Kim, G., M.L. LeBlanc, E.K. Wafula, C.W. dePamphilis, and J.H. Westwood. (2014). Plant science. Genomic-scale exchange of mRNA between a parasitic plant and its hosts. Science 345: 808-811.
Leblanc, M., G. Kim, and J.H. Westwood. (2012). RNA trafficking in parasitic plant systems. Front Plant Sci 3: 203.
Maule, A.J. (2008). Plasmodesmata: structure, function and biogenesis. Curr. Opin. Plant Biol. 11: 680-686.
Yahalom, A., R.D. Warmbrodt, D.W. Laird, O. Traub, J.P. Revel, K. Willecke, and B.L. Epel. (1991). Maize mesocotyl plasmodesmata proteins cross-react with connexin gap junction protein antibodies. Plant Cell 3: 407-417.